One subsystem of iEC1349_Crooks, a genome-scale metabolic model of Escherichia coli ATCC 8739: 3 reactions and 1 gene.
The model file names no subsystems; reactions are grouped by the subsystem or pathway that their identifiers have in BiGG, VMH, KEGG or MetaCyc, so a group may be only a fragment of its pathway.

reaction | equation | compartment | EC | gene rule | PMID
4-(2-Aminoethyl)-1,2-benzenediol:oxygen oxidoreductase(deaminating)(flavin-containing) | Dopamine + H2O + O2 -> 3,4-Dihydroxyphenylacetaldehyde + Hydrogen peroxide + Ammonium | cytosol | 1.4.3.4, 1.4.9.2, 1.4.3.21, 1.4.99.4 | tynA | -
4-[(1R)-1-Hydroxy-2-(methylamino)ethyl]-1,2-benzenediol:oxygen oxidoreductase(deaminating)(flavin-containing) | Adrenaline + H2O + O2 -> 3,4-Dihydroxymandelaldehyde + Hydrogen peroxide + Methylamine | cytosol | 1.4.3.4 | tynA | -
Monoamine oxidase (L-Normetanephrine) | H2O + L-Normetanephrine + O2 -> 3-Methoxy-4-hydroxyphenylglycolaldehyde + Hydrogen peroxide + Ammonium | cytosol | 1.4.3.4 | tynA | -

Subsystem: Tyrosine metabolism